Pathway figure: Could Oral Phosphodiesterase 5 Inhibitors Have a Potential Adjuvant Role in Combating COVID-19 Infection?
Paper: Could Oral Phosphodiesterase 5 Inhibitors Have a Potential Adjuvant Role in Combating COVID-19 Infection?. Taymour Mostafa. Sex Med Rev. 2021 Jan;9(1):15-22. PMC7833179, F1
Text mining of the figure suggests these Homo sapiens genes: BCL2, SIRT1, SIRT3, TNF, IL33, MIP, IL16, XBP1, CBS

Caption: Schematic representation of the signaling pathways involved in the mechanism of actions of PDE5i that act by inhibiting PDE5, the cGMP degrading enzyme, leading to increased intracellular cGMP that acts by activating many kinases, customarily PKG, but it also triggers the activation of PKC/Akt and GSK-3, PKC can be activated by NO, in a cGMP-independent manner. cGMP inhibits MPTP formation and Cyto C release. cGMP activation can, alone/through PKG, suppress the function of molecules associated with ERS and thus prevents ERS and ERS-mediated apoptosis. Besides, PKG stimulates proteasome activity, autophagy and increases angiogenesis resulting in the inhibition of cellular apoptosis and promotion of cell survival. The PKG pathway inhibits many cytokines, and inflammatory mediators leading to cell survival. PDE5i could induce HO-1 expression through Nrf2. HO-1 enzyme has the affinity to inhibit cytokine and chemokine responses such as IL-1β, IL-8, IL-33, MCP-1, MIP-1β, and apoptotic markers. The pro-inflammatory chemokine IL-6 upregulates HO-1, which in turn inhibits IL-6 to limit the inflammatory responses. There is a positive feedback loop between HO-1 and IL-10 (anti-inflammatory) and a negative feedback loop between HO-1 and TNF-α (pro-inflammatory). HO-1 enzyme also produces biliverdin, CO that antagonizes ROS and stimulates autophagy that antagonizes apoptosis with the ultimate cell survival. In addition, PDE5i induces H2S production, stimulated by CSE and CBS enzymes, with an affinity to inhibit inflammatory mediators (TNF-α, IL-6), apoptotic markers (NF.kB, Bcl2, caspase-3) and antagonizes ROS with the ultimate cell survival. Akt = protein kinase B; ARE = antioxidant responsive element; Bcl2 = B-cell lymphoma 2; cGMP = cyclic guanosine monophosphate; CHOP = C/EBP homologous protein; Co = carbon monoxide; CSE = cystathionine gamma-lyase; ERS = endoplasmic reticulum stress; GRP78 = glucose-regulated protein 78; GSK-3 = glycogen synthase kinase-3; H2S = hydrogen sulfide; HO-1 = hemeoxygenase-1; IFN-γ = interferon gamma; IL = interleukin; IREI 1α = inositol-requiring enzyme 1α; MCP-1 = monocyte chemoattractant protein-1; MIP 1β = macrophage inflammatory protein 1-β; MPTP = mitochondrial permeability transition pore; NF-κB = nuclear factor-kappa B; NO = nitric oxide; Nrf2 = nuclear factor (erythrocyte-derived 2)-like 2; PDE5i = phosphodiesterase-5 inhibitors; PKC = protein kinase C; PKG = protein kinase G; p-PERK = phosphoprotein kinase-like ER kinase; ROS = reactive oxygen species; Sirt = sirtuin; TNFα = tumor necrosis factor-alpha; VEGF = vascular endothelial growth factor; Xbp1 = X-box binding protein 1. Figure 1 is available in color online at www.smr.jsexmed.org.
